The Prenyl Transferase (UbiA) Family (TC 9.B.241)
=================================================

Transporter Classification Database family. Class 9: Incompletely Characterized Transport Systems; subclass 9.B: Putative transport proteins. 10 transport systems.

9.B.241.1.1  Uncharacterized protein of 308 aas and 10 TMSs in a pattern of 2 + 2 + 2 + 2 + 2 TMSs. This protein is likely to be a prenyl transferase, possibly a 4-hydroxybenzoate polyprenyltransferase. It is in a huge ubiquitous family of prenyl transferases.
Example: UP of Candidatus Beckwithbacteria bacterium
Protein: AKM79803 - AKM79803.1 hypothetical protein UY43_C0001G1089 - Candidatus Beckwithbacteria bacterium GW2011_GWC1_49_16 - 9 TMS

9.B.241.1.2  Uncharacterized protein of 473 aas and 7 C-terminal TMSs
Example: UP of Caballeronia grimmiae
Protein: WP_035967890.1 - hypothetical protein - Caballeronia grimmiae - 7 TMS

9.B.241.1.3  Uncharacterized putative 4-hydroxybenzoate octaprenyltransferase
Example: UP of Thermococcus sibiricus
Protein: KUK17074.1 - 4-hydroxybenzoate octaprenyltransferase - Thermococcus sibiricus - 9 TMS

9.B.241.2.1  4-Hydroxybenzoate polyprenyltransferase-like protein prenyltransferase of 284 aas and 9 TM
Example: UbiA-like protein of Candidatus Saccharibacteria bacterium
Protein: AKM80493.1 - 4-hydroxybenzoate polyprenyltransferase-like protein prenyltransferase - Candidatus Saccharibacteria bacterium GW2011_GWC2_44_17 - 9 TMS

9.B.241.2.2  Uncharacterized protein of 233 aas and 6 - 7 TMSs.
Example: UP of Aequorivita vladivostokensis
Protein: KJJ37662.1 - hypothetical protein MB09_12945 - Aequorivita vladivostokensis - 6 TMS

9.B.241.2.3  Prenyltransferase of 240 aas and 5 - 6 TMSs.
Example: PT of Phellinus noxius
Protein: PAV20236.1 - family prenyltransferase - Phellinus noxius - 5 TMS

9.B.241.2.4  Prenyltransferase UbiA of 247 aas and 6 - 7 TMSs.
Example: UbiA of Methanococcoides burtonii
Protein: WP_011499814.1 - prenyltransferase UbiA - Methanococcoides burtonii - 6 TMS

9.B.241.2.5  Geranylgeranylglycerol-phosphate geranylgeranyltransferase of 283 aas and 9 TMSs.
Example: UbiA family of Natronobacterium gregoryi
Protein: WP_015233269.1 - geranylgeranylglycerol-phosphate geranylgeranyltransferase - Natronobacterium gregoryi - 9 TMS

9.B.241.2.6  4-hydroxybenzoate octaprenyltransferase of 290 aas and 9 TMSs.
Example: 4-Hydroxybenzoate octaprenyltransferase of Seinonella peptonophila
Protein: WP_073151285.1 - 4-hydroxybenzoate octaprenyltransferase - Seinonella peptonophila - 9 TMS

9.B.241.2.7  UbiA prenyltransferase family proteinof 270 aas and 9 TM
Example: Prenyltransferase of Lokiarchaeum sp. GC14_75
Protein: KKK45936 - KKK45936.1 UbiA prenyltransferase family protein - Lokiarchaeum sp. GC14_75 - 9 TMS